Dexamethasone (part 18 of 41)
Homo sapiens, Comparative Toxicogenomics Database, MeSH D003907

- [INS protein co-treated with Dexamethasone co-treated with 1-Methyl-3-isobutylxanthine co-treated with Indomethacin co-treated with bisphenol A] results in decreased expression of LIAS mRNA (PMID 28628672)
- [INS protein co-treated with Dexamethasone co-treated with 1-Methyl-3-isobutylxanthine co-treated with Indomethacin co-treated with bisphenol A] results in decreased expression of LIG1 mRNA (PMID 28628672)
- [INS protein co-treated with Dexamethasone co-treated with 1-Methyl-3-isobutylxanthine co-treated with Indomethacin co-treated with bisphenol A] results in decreased expression of LIMS1 mRNA (PMID 28628672)
- [INS protein co-treated with Dexamethasone co-treated with 1-Methyl-3-isobutylxanthine co-treated with Indomethacin co-treated with bisphenol A] results in decreased expression of LINC00174 mRNA (PMID 28628672)
- [INS protein co-treated with Dexamethasone co-treated with 1-Methyl-3-isobutylxanthine co-treated with Indomethacin co-treated with bisphenol A] results in decreased expression of LINC00597 mRNA (PMID 28628672)
- [INS protein co-treated with Dexamethasone co-treated with 1-Methyl-3-isobutylxanthine co-treated with Indomethacin co-treated with bisphenol A] results in decreased expression of LINC00965 mRNA (PMID 28628672)
- [INS protein co-treated with Dexamethasone co-treated with 1-Methyl-3-isobutylxanthine co-treated with Indomethacin co-treated with bisphenol A] results in decreased expression of LINC01000 mRNA (PMID 28628672)
- [INS protein co-treated with Dexamethasone co-treated with 1-Methyl-3-isobutylxanthine co-treated with Indomethacin co-treated with bisphenol A] results in decreased expression of LMBR1L mRNA (PMID 28628672)
- [INS protein co-treated with Dexamethasone co-treated with 1-Methyl-3-isobutylxanthine co-treated with Indomethacin co-treated with bisphenol A] results in decreased expression of LMNA mRNA (PMID 28628672)
- [INS protein co-treated with Dexamethasone co-treated with 1-Methyl-3-isobutylxanthine co-treated with Indomethacin co-treated with bisphenol A] results in decreased expression of LMNB2 mRNA (PMID 28628672)
- [INS protein co-treated with Dexamethasone co-treated with 1-Methyl-3-isobutylxanthine co-treated with Indomethacin co-treated with bisphenol A] results in decreased expression of LRATD1 mRNA (PMID 28628672)
- [INS protein co-treated with Dexamethasone co-treated with 1-Methyl-3-isobutylxanthine co-treated with Indomethacin co-treated with bisphenol A] results in decreased expression of LRP1 mRNA (PMID 28628672)
- [INS protein co-treated with Dexamethasone co-treated with 1-Methyl-3-isobutylxanthine co-treated with Indomethacin co-treated with bisphenol A] results in decreased expression of LRP8 mRNA (PMID 28628672)
- [INS protein co-treated with Dexamethasone co-treated with 1-Methyl-3-isobutylxanthine co-treated with Indomethacin co-treated with bisphenol A] results in decreased expression of LRRC37A2 mRNA (PMID 28628672)
- [INS protein co-treated with Dexamethasone co-treated with 1-Methyl-3-isobutylxanthine co-treated with Indomethacin co-treated with bisphenol A] results in decreased expression of LTBP1 mRNA (PMID 28628672)
- [INS protein co-treated with Dexamethasone co-treated with 1-Methyl-3-isobutylxanthine co-treated with Indomethacin co-treated with bisphenol A] results in decreased expression of LY6K mRNA (PMID 28628672)
- [INS protein co-treated with Dexamethasone co-treated with 1-Methyl-3-isobutylxanthine co-treated with Indomethacin co-treated with bisphenol A] results in decreased expression of MACF1 mRNA (PMID 28628672)
- [INS protein co-treated with Dexamethasone co-treated with 1-Methyl-3-isobutylxanthine co-treated with Indomethacin co-treated with bisphenol A] results in decreased expression of MACROH2A1 mRNA (PMID 28628672)
- [INS protein co-treated with Dexamethasone co-treated with 1-Methyl-3-isobutylxanthine co-treated with Indomethacin co-treated with bisphenol A] results in decreased expression of MAFF mRNA (PMID 28628672)
- [INS protein co-treated with Dexamethasone co-treated with 1-Methyl-3-isobutylxanthine co-treated with Indomethacin co-treated with bisphenol A] results in decreased expression of MAP2K3 mRNA (PMID 28628672)
- [INS protein co-treated with Dexamethasone co-treated with 1-Methyl-3-isobutylxanthine co-treated with Indomethacin co-treated with bisphenol A] results in decreased expression of MAP3K14 mRNA (PMID 28628672)
- [INS protein co-treated with Dexamethasone co-treated with 1-Methyl-3-isobutylxanthine co-treated with Indomethacin co-treated with bisphenol A] results in decreased expression of MAP3K6 mRNA (PMID 28628672)
- [INS protein co-treated with Dexamethasone co-treated with 1-Methyl-3-isobutylxanthine co-treated with Indomethacin co-treated with bisphenol A] results in decreased expression of MARCHF4 mRNA (PMID 28628672)
- [INS protein co-treated with Dexamethasone co-treated with 1-Methyl-3-isobutylxanthine co-treated with Indomethacin co-treated with bisphenol A] results in decreased expression of MASTL mRNA (PMID 28628672)
- [INS protein co-treated with Dexamethasone co-treated with 1-Methyl-3-isobutylxanthine co-treated with Indomethacin co-treated with bisphenol A] results in decreased expression of MCFD2 mRNA (PMID 28628672)
- [INS protein co-treated with Dexamethasone co-treated with 1-Methyl-3-isobutylxanthine co-treated with Indomethacin co-treated with bisphenol A] results in decreased expression of MCTP1 mRNA (PMID 28628672)
- [INS protein co-treated with Dexamethasone co-treated with 1-Methyl-3-isobutylxanthine co-treated with Indomethacin co-treated with bisphenol A] results in decreased expression of ME1 mRNA (PMID 28628672)
- [INS protein co-treated with Dexamethasone co-treated with 1-Methyl-3-isobutylxanthine co-treated with Indomethacin co-treated with bisphenol A] results in decreased expression of MECR mRNA (PMID 28628672)
- [INS protein co-treated with Dexamethasone co-treated with 1-Methyl-3-isobutylxanthine co-treated with Indomethacin co-treated with bisphenol A] results in decreased expression of METTL21A mRNA (PMID 28628672)
- [INS protein co-treated with Dexamethasone co-treated with 1-Methyl-3-isobutylxanthine co-treated with Indomethacin co-treated with bisphenol A] results in decreased expression of MFF mRNA (PMID 28628672)
- [INS protein co-treated with Dexamethasone co-treated with 1-Methyl-3-isobutylxanthine co-treated with Indomethacin co-treated with bisphenol A] results in decreased expression of MIA2 mRNA (PMID 28628672)
- [INS protein co-treated with Dexamethasone co-treated with 1-Methyl-3-isobutylxanthine co-treated with Indomethacin co-treated with bisphenol A] results in decreased expression of MICAL1 mRNA (PMID 28628672)
- [INS protein co-treated with Dexamethasone co-treated with 1-Methyl-3-isobutylxanthine co-treated with Indomethacin co-treated with bisphenol A] results in decreased expression of MICU3 mRNA (PMID 28628672)
- [INS protein co-treated with Dexamethasone co-treated with 1-Methyl-3-isobutylxanthine co-treated with Indomethacin co-treated with bisphenol A] results in decreased expression of MLKL mRNA (PMID 28628672)
- [INS protein co-treated with Dexamethasone co-treated with 1-Methyl-3-isobutylxanthine co-treated with Indomethacin co-treated with bisphenol A] results in decreased expression of MLLT10 mRNA (PMID 28628672)
- [INS protein co-treated with Dexamethasone co-treated with 1-Methyl-3-isobutylxanthine co-treated with Indomethacin co-treated with bisphenol A] results in decreased expression of MLXIPL mRNA (PMID 28628672)
- [INS protein co-treated with Dexamethasone co-treated with 1-Methyl-3-isobutylxanthine co-treated with Indomethacin co-treated with bisphenol A] results in decreased expression of MMP11 mRNA (PMID 28628672)
- [INS protein co-treated with Dexamethasone co-treated with 1-Methyl-3-isobutylxanthine co-treated with Indomethacin co-treated with bisphenol A] results in decreased expression of MOK mRNA (PMID 28628672)
- [INS protein co-treated with Dexamethasone co-treated with 1-Methyl-3-isobutylxanthine co-treated with Indomethacin co-treated with bisphenol A] results in decreased expression of MOSMO mRNA (PMID 28628672)
- [INS protein co-treated with Dexamethasone co-treated with 1-Methyl-3-isobutylxanthine co-treated with Indomethacin co-treated with bisphenol A] results in decreased expression of MRPL27 mRNA (PMID 28628672)
- [INS protein co-treated with Dexamethasone co-treated with 1-Methyl-3-isobutylxanthine co-treated with Indomethacin co-treated with bisphenol A] results in decreased expression of MRPL52 mRNA (PMID 28628672)
- [INS protein co-treated with Dexamethasone co-treated with 1-Methyl-3-isobutylxanthine co-treated with Indomethacin co-treated with bisphenol A] results in decreased expression of MRPS11 mRNA (PMID 28628672)
- [INS protein co-treated with Dexamethasone co-treated with 1-Methyl-3-isobutylxanthine co-treated with Indomethacin co-treated with bisphenol A] results in decreased expression of MTHFD1L mRNA (PMID 28628672)
- [INS protein co-treated with Dexamethasone co-treated with 1-Methyl-3-isobutylxanthine co-treated with Indomethacin co-treated with bisphenol A] results in decreased expression of MYCBP2 mRNA (PMID 28628672)
- [INS protein co-treated with Dexamethasone co-treated with 1-Methyl-3-isobutylxanthine co-treated with Indomethacin co-treated with bisphenol A] results in decreased expression of MYO1C mRNA (PMID 28628672)
- [INS protein co-treated with Dexamethasone co-treated with 1-Methyl-3-isobutylxanthine co-treated with Indomethacin co-treated with bisphenol A] results in decreased expression of MYO5A mRNA (PMID 28628672)
- [INS protein co-treated with Dexamethasone co-treated with 1-Methyl-3-isobutylxanthine co-treated with Indomethacin co-treated with bisphenol A] results in decreased expression of MYOF mRNA (PMID 28628672)
- [INS protein co-treated with Dexamethasone co-treated with 1-Methyl-3-isobutylxanthine co-treated with Indomethacin co-treated with bisphenol A] results in decreased expression of MYPN mRNA (PMID 28628672)
- [INS protein co-treated with Dexamethasone co-treated with 1-Methyl-3-isobutylxanthine co-treated with Indomethacin co-treated with bisphenol A] results in decreased expression of NAV2 mRNA (PMID 28628672)
- [INS protein co-treated with Dexamethasone co-treated with 1-Methyl-3-isobutylxanthine co-treated with Indomethacin co-treated with bisphenol A] results in decreased expression of NBPF10 mRNA (PMID 28628672)
- [INS protein co-treated with Dexamethasone co-treated with 1-Methyl-3-isobutylxanthine co-treated with Indomethacin co-treated with bisphenol A] results in decreased expression of NBPF11 mRNA (PMID 28628672)
- [INS protein co-treated with Dexamethasone co-treated with 1-Methyl-3-isobutylxanthine co-treated with Indomethacin co-treated with bisphenol A] results in decreased expression of NBPF14 mRNA (PMID 28628672)
- [INS protein co-treated with Dexamethasone co-treated with 1-Methyl-3-isobutylxanthine co-treated with Indomethacin co-treated with bisphenol A] results in decreased expression of NCEH1 mRNA (PMID 28628672)
- [INS protein co-treated with Dexamethasone co-treated with 1-Methyl-3-isobutylxanthine co-treated with Indomethacin co-treated with bisphenol A] results in decreased expression of NCOA6 mRNA (PMID 28628672)
- [INS protein co-treated with Dexamethasone co-treated with 1-Methyl-3-isobutylxanthine co-treated with Indomethacin co-treated with bisphenol A] results in decreased expression of NDRG4 mRNA (PMID 28628672)
- [INS protein co-treated with Dexamethasone co-treated with 1-Methyl-3-isobutylxanthine co-treated with Indomethacin co-treated with bisphenol A] results in decreased expression of NETO2 mRNA (PMID 28628672)
- [INS protein co-treated with Dexamethasone co-treated with 1-Methyl-3-isobutylxanthine co-treated with Indomethacin co-treated with bisphenol A] results in decreased expression of NFAT5 mRNA (PMID 28628672)
- [INS protein co-treated with Dexamethasone co-treated with 1-Methyl-3-isobutylxanthine co-treated with Indomethacin co-treated with bisphenol A] results in decreased expression of NICOL1 mRNA (PMID 28628672)
- [INS protein co-treated with Dexamethasone co-treated with 1-Methyl-3-isobutylxanthine co-treated with Indomethacin co-treated with bisphenol A] results in decreased expression of NKTR mRNA (PMID 28628672)
- [INS protein co-treated with Dexamethasone co-treated with 1-Methyl-3-isobutylxanthine co-treated with Indomethacin co-treated with bisphenol A] results in decreased expression of NMRAL2P mRNA (PMID 28628672)
- [INS protein co-treated with Dexamethasone co-treated with 1-Methyl-3-isobutylxanthine co-treated with Indomethacin co-treated with bisphenol A] results in decreased expression of NOL8 mRNA (PMID 28628672)
- [INS protein co-treated with Dexamethasone co-treated with 1-Methyl-3-isobutylxanthine co-treated with Indomethacin co-treated with bisphenol A] results in decreased expression of NOTCH2NLA mRNA (PMID 28628672)
- [INS protein co-treated with Dexamethasone co-treated with 1-Methyl-3-isobutylxanthine co-treated with Indomethacin co-treated with bisphenol A] results in decreased expression of NOXA1 mRNA (PMID 28628672)
- [INS protein co-treated with Dexamethasone co-treated with 1-Methyl-3-isobutylxanthine co-treated with Indomethacin co-treated with bisphenol A] results in decreased expression of NPIPA1 mRNA (PMID 28628672)
- [INS protein co-treated with Dexamethasone co-treated with 1-Methyl-3-isobutylxanthine co-treated with Indomethacin co-treated with bisphenol A] results in decreased expression of NPIPB1P mRNA (PMID 28628672)
- [INS protein co-treated with Dexamethasone co-treated with 1-Methyl-3-isobutylxanthine co-treated with Indomethacin co-treated with bisphenol A] results in decreased expression of NPIPB5 mRNA (PMID 28628672)
- [INS protein co-treated with Dexamethasone co-treated with 1-Methyl-3-isobutylxanthine co-treated with Indomethacin co-treated with bisphenol A] results in decreased expression of NPM1P8 mRNA (PMID 28628672)
- [INS protein co-treated with Dexamethasone co-treated with 1-Methyl-3-isobutylxanthine co-treated with Indomethacin co-treated with bisphenol A] results in decreased expression of NSUN5 mRNA (PMID 28628672)
- [INS protein co-treated with Dexamethasone co-treated with 1-Methyl-3-isobutylxanthine co-treated with Indomethacin co-treated with bisphenol A] results in decreased expression of NSUN5P1 mRNA (PMID 28628672)
- [INS protein co-treated with Dexamethasone co-treated with 1-Methyl-3-isobutylxanthine co-treated with Indomethacin co-treated with bisphenol A] results in decreased expression of NUDT14 mRNA (PMID 28628672)
- [INS protein co-treated with Dexamethasone co-treated with 1-Methyl-3-isobutylxanthine co-treated with Indomethacin co-treated with bisphenol A] results in decreased expression of OCIAD2 mRNA (PMID 28628672)
- [INS protein co-treated with Dexamethasone co-treated with 1-Methyl-3-isobutylxanthine co-treated with Indomethacin co-treated with bisphenol A] results in decreased expression of OIP5 mRNA (PMID 28628672)
- [INS protein co-treated with Dexamethasone co-treated with 1-Methyl-3-isobutylxanthine co-treated with Indomethacin co-treated with bisphenol A] results in decreased expression of OLFML2A mRNA (PMID 28628672)
- [INS protein co-treated with Dexamethasone co-treated with 1-Methyl-3-isobutylxanthine co-treated with Indomethacin co-treated with bisphenol A] results in decreased expression of OR8B8 mRNA (PMID 28628672)
- [INS protein co-treated with Dexamethasone co-treated with 1-Methyl-3-isobutylxanthine co-treated with Indomethacin co-treated with bisphenol A] results in decreased expression of ORC2 mRNA (PMID 28628672)
- [INS protein co-treated with Dexamethasone co-treated with 1-Methyl-3-isobutylxanthine co-treated with Indomethacin co-treated with bisphenol A] results in decreased expression of ORC6 mRNA (PMID 28628672)
- [INS protein co-treated with Dexamethasone co-treated with 1-Methyl-3-isobutylxanthine co-treated with Indomethacin co-treated with bisphenol A] results in decreased expression of ORM1 mRNA (PMID 28628672)
- [INS protein co-treated with Dexamethasone co-treated with 1-Methyl-3-isobutylxanthine co-treated with Indomethacin co-treated with bisphenol A] results in decreased expression of OSBPL3 mRNA (PMID 28628672)
- [INS protein co-treated with Dexamethasone co-treated with 1-Methyl-3-isobutylxanthine co-treated with Indomethacin co-treated with bisphenol A] results in decreased expression of OSBPL6 mRNA (PMID 28628672)
- [INS protein co-treated with Dexamethasone co-treated with 1-Methyl-3-isobutylxanthine co-treated with Indomethacin co-treated with bisphenol A] results in decreased expression of OSGEP mRNA (PMID 28628672)
- [INS protein co-treated with Dexamethasone co-treated with 1-Methyl-3-isobutylxanthine co-treated with Indomethacin co-treated with bisphenol A] results in decreased expression of OXCT1 mRNA (PMID 28628672)
- [INS protein co-treated with Dexamethasone co-treated with 1-Methyl-3-isobutylxanthine co-treated with Indomethacin co-treated with bisphenol A] results in decreased expression of P2RX2 mRNA (PMID 28628672)
- [INS protein co-treated with Dexamethasone co-treated with 1-Methyl-3-isobutylxanthine co-treated with Indomethacin co-treated with bisphenol A] results in decreased expression of PABPC1 mRNA (PMID 28628672)
- [INS protein co-treated with Dexamethasone co-treated with 1-Methyl-3-isobutylxanthine co-treated with Indomethacin co-treated with bisphenol A] results in decreased expression of PABPC3 mRNA (PMID 28628672)
- [INS protein co-treated with Dexamethasone co-treated with 1-Methyl-3-isobutylxanthine co-treated with Indomethacin co-treated with bisphenol A] results in decreased expression of PAICS mRNA (PMID 28628672)
- [INS protein co-treated with Dexamethasone co-treated with 1-Methyl-3-isobutylxanthine co-treated with Indomethacin co-treated with bisphenol A] results in decreased expression of PAK1IP1 mRNA (PMID 28628672)
- [INS protein co-treated with Dexamethasone co-treated with 1-Methyl-3-isobutylxanthine co-treated with Indomethacin co-treated with bisphenol A] results in decreased expression of PCDHGA12 mRNA (PMID 28628672)
- [INS protein co-treated with Dexamethasone co-treated with 1-Methyl-3-isobutylxanthine co-treated with Indomethacin co-treated with bisphenol A] results in decreased expression of PCDHGA2 mRNA (PMID 28628672)
- [INS protein co-treated with Dexamethasone co-treated with 1-Methyl-3-isobutylxanthine co-treated with Indomethacin co-treated with bisphenol A] results in decreased expression of PCLAF mRNA (PMID 28628672)
- [INS protein co-treated with Dexamethasone co-treated with 1-Methyl-3-isobutylxanthine co-treated with Indomethacin co-treated with bisphenol A] results in decreased expression of PDK1 mRNA (PMID 28628672)
- [INS protein co-treated with Dexamethasone co-treated with 1-Methyl-3-isobutylxanthine co-treated with Indomethacin co-treated with bisphenol A] results in decreased expression of PDXDC2P mRNA (PMID 28628672)
- [INS protein co-treated with Dexamethasone co-treated with 1-Methyl-3-isobutylxanthine co-treated with Indomethacin co-treated with bisphenol A] results in decreased expression of PDXK mRNA (PMID 28628672)
- [INS protein co-treated with Dexamethasone co-treated with 1-Methyl-3-isobutylxanthine co-treated with Indomethacin co-treated with bisphenol A] results in decreased expression of PES1 mRNA (PMID 28628672)
- [INS protein co-treated with Dexamethasone co-treated with 1-Methyl-3-isobutylxanthine co-treated with Indomethacin co-treated with bisphenol A] results in decreased expression of PFKP mRNA (PMID 28628672)
- [INS protein co-treated with Dexamethasone co-treated with 1-Methyl-3-isobutylxanthine co-treated with Indomethacin co-treated with bisphenol A] results in decreased expression of PFN1 mRNA (PMID 28628672)
- [INS protein co-treated with Dexamethasone co-treated with 1-Methyl-3-isobutylxanthine co-treated with Indomethacin co-treated with bisphenol A] results in decreased expression of PFN1P2 mRNA (PMID 28628672)
- [INS protein co-treated with Dexamethasone co-treated with 1-Methyl-3-isobutylxanthine co-treated with Indomethacin co-treated with bisphenol A] results in decreased expression of PGGHG mRNA (PMID 28628672)
- [INS protein co-treated with Dexamethasone co-treated with 1-Methyl-3-isobutylxanthine co-treated with Indomethacin co-treated with bisphenol A] results in decreased expression of PHF20L1 mRNA (PMID 28628672)
- [INS protein co-treated with Dexamethasone co-treated with 1-Methyl-3-isobutylxanthine co-treated with Indomethacin co-treated with bisphenol A] results in decreased expression of PHLDA2 mRNA (PMID 28628672)
- [INS protein co-treated with Dexamethasone co-treated with 1-Methyl-3-isobutylxanthine co-treated with Indomethacin co-treated with bisphenol A] results in decreased expression of PI4KA mRNA (PMID 28628672)
- [INS protein co-treated with Dexamethasone co-treated with 1-Methyl-3-isobutylxanthine co-treated with Indomethacin co-treated with bisphenol A] results in decreased expression of PI4KB mRNA (PMID 28628672)
- [INS protein co-treated with Dexamethasone co-treated with 1-Methyl-3-isobutylxanthine co-treated with Indomethacin co-treated with bisphenol A] results in decreased expression of PKD1L2 mRNA (PMID 28628672)
- [INS protein co-treated with Dexamethasone co-treated with 1-Methyl-3-isobutylxanthine co-treated with Indomethacin co-treated with bisphenol A] results in decreased expression of PKM mRNA (PMID 28628672)
- [INS protein co-treated with Dexamethasone co-treated with 1-Methyl-3-isobutylxanthine co-treated with Indomethacin co-treated with bisphenol A] results in decreased expression of PLCB1 mRNA (PMID 28628672)
- [INS protein co-treated with Dexamethasone co-treated with 1-Methyl-3-isobutylxanthine co-treated with Indomethacin co-treated with bisphenol A] results in decreased expression of PLCH2 mRNA (PMID 28628672)
- [INS protein co-treated with Dexamethasone co-treated with 1-Methyl-3-isobutylxanthine co-treated with Indomethacin co-treated with bisphenol A] results in decreased expression of PLEC mRNA (PMID 28628672)
- [INS protein co-treated with Dexamethasone co-treated with 1-Methyl-3-isobutylxanthine co-treated with Indomethacin co-treated with bisphenol A] results in decreased expression of PLEKHA1 mRNA (PMID 28628672)
- [INS protein co-treated with Dexamethasone co-treated with 1-Methyl-3-isobutylxanthine co-treated with Indomethacin co-treated with bisphenol A] results in decreased expression of PLEKHG4 mRNA (PMID 28628672)
- [INS protein co-treated with Dexamethasone co-treated with 1-Methyl-3-isobutylxanthine co-treated with Indomethacin co-treated with bisphenol A] results in decreased expression of PLIN3 mRNA (PMID 28628672)
- [INS protein co-treated with Dexamethasone co-treated with 1-Methyl-3-isobutylxanthine co-treated with Indomethacin co-treated with bisphenol A] results in decreased expression of PLIN5 mRNA (PMID 28628672)
- [INS protein co-treated with Dexamethasone co-treated with 1-Methyl-3-isobutylxanthine co-treated with Indomethacin co-treated with bisphenol A] results in decreased expression of PLK3 mRNA (PMID 28628672)
- [INS protein co-treated with Dexamethasone co-treated with 1-Methyl-3-isobutylxanthine co-treated with Indomethacin co-treated with bisphenol A] results in decreased expression of PMEL mRNA (PMID 28628672)
- [INS protein co-treated with Dexamethasone co-treated with 1-Methyl-3-isobutylxanthine co-treated with Indomethacin co-treated with bisphenol A] results in decreased expression of PMS1 mRNA (PMID 28628672)
- [INS protein co-treated with Dexamethasone co-treated with 1-Methyl-3-isobutylxanthine co-treated with Indomethacin co-treated with bisphenol A] results in decreased expression of PMS2P5 mRNA (PMID 28628672)
- [INS protein co-treated with Dexamethasone co-treated with 1-Methyl-3-isobutylxanthine co-treated with Indomethacin co-treated with bisphenol A] results in decreased expression of POM121 mRNA (PMID 28628672)
- [INS protein co-treated with Dexamethasone co-treated with 1-Methyl-3-isobutylxanthine co-treated with Indomethacin co-treated with bisphenol A] results in decreased expression of POP1 mRNA (PMID 28628672)
- [INS protein co-treated with Dexamethasone co-treated with 1-Methyl-3-isobutylxanthine co-treated with Indomethacin co-treated with bisphenol A] results in decreased expression of POU2F1 mRNA (PMID 28628672)
- [INS protein co-treated with Dexamethasone co-treated with 1-Methyl-3-isobutylxanthine co-treated with Indomethacin co-treated with bisphenol A] results in decreased expression of POU5F1 mRNA (PMID 28628672)
- [INS protein co-treated with Dexamethasone co-treated with 1-Methyl-3-isobutylxanthine co-treated with Indomethacin co-treated with bisphenol A] results in decreased expression of PPFIBP1 mRNA (PMID 28628672)
- [INS protein co-treated with Dexamethasone co-treated with 1-Methyl-3-isobutylxanthine co-treated with Indomethacin co-treated with bisphenol A] results in decreased expression of PPIAL4A mRNA (PMID 28628672)
- [INS protein co-treated with Dexamethasone co-treated with 1-Methyl-3-isobutylxanthine co-treated with Indomethacin co-treated with bisphenol A] results in decreased expression of PPIA mRNA (PMID 28628672)
- [INS protein co-treated with Dexamethasone co-treated with 1-Methyl-3-isobutylxanthine co-treated with Indomethacin co-treated with bisphenol A] results in decreased expression of PPIEL mRNA (PMID 28628672)
- [INS protein co-treated with Dexamethasone co-treated with 1-Methyl-3-isobutylxanthine co-treated with Indomethacin co-treated with bisphenol A] results in decreased expression of PPP1R15A mRNA (PMID 28628672)
- [INS protein co-treated with Dexamethasone co-treated with 1-Methyl-3-isobutylxanthine co-treated with Indomethacin co-treated with bisphenol A] results in decreased expression of PPY mRNA (PMID 28628672)
- [INS protein co-treated with Dexamethasone co-treated with 1-Methyl-3-isobutylxanthine co-treated with Indomethacin co-treated with bisphenol A] results in decreased expression of PRDM4 mRNA (PMID 28628672)
- [INS protein co-treated with Dexamethasone co-treated with 1-Methyl-3-isobutylxanthine co-treated with Indomethacin co-treated with bisphenol A] results in decreased expression of PREX1 mRNA (PMID 28628672)
- [INS protein co-treated with Dexamethasone co-treated with 1-Methyl-3-isobutylxanthine co-treated with Indomethacin co-treated with bisphenol A] results in decreased expression of PRINS mRNA (PMID 28628672)
- [INS protein co-treated with Dexamethasone co-treated with 1-Methyl-3-isobutylxanthine co-treated with Indomethacin co-treated with bisphenol A] results in decreased expression of PRKDC mRNA (PMID 28628672)
- [INS protein co-treated with Dexamethasone co-treated with 1-Methyl-3-isobutylxanthine co-treated with Indomethacin co-treated with bisphenol A] results in decreased expression of PRPF38B mRNA (PMID 28628672)
- [INS protein co-treated with Dexamethasone co-treated with 1-Methyl-3-isobutylxanthine co-treated with Indomethacin co-treated with bisphenol A] results in decreased expression of PRR7 mRNA (PMID 28628672)
- [INS protein co-treated with Dexamethasone co-treated with 1-Methyl-3-isobutylxanthine co-treated with Indomethacin co-treated with bisphenol A] results in decreased expression of PRRC2C mRNA (PMID 28628672)
- [INS protein co-treated with Dexamethasone co-treated with 1-Methyl-3-isobutylxanthine co-treated with Indomethacin co-treated with bisphenol A] results in decreased expression of PRSS12 mRNA (PMID 28628672)
- [INS protein co-treated with Dexamethasone co-treated with 1-Methyl-3-isobutylxanthine co-treated with Indomethacin co-treated with bisphenol A] results in decreased expression of PRUNE2 mRNA (PMID 28628672)
- [INS protein co-treated with Dexamethasone co-treated with 1-Methyl-3-isobutylxanthine co-treated with Indomethacin co-treated with bisphenol A] results in decreased expression of PTBP2 mRNA (PMID 28628672)
- [INS protein co-treated with Dexamethasone co-treated with 1-Methyl-3-isobutylxanthine co-treated with Indomethacin co-treated with bisphenol A] results in decreased expression of PTGS1 mRNA (PMID 28628672)
- [INS protein co-treated with Dexamethasone co-treated with 1-Methyl-3-isobutylxanthine co-treated with Indomethacin co-treated with bisphenol A] results in decreased expression of PTP4A1 mRNA (PMID 28628672)
- [INS protein co-treated with Dexamethasone co-treated with 1-Methyl-3-isobutylxanthine co-treated with Indomethacin co-treated with bisphenol A] results in decreased expression of PTPN14 mRNA (PMID 28628672)
- [INS protein co-treated with Dexamethasone co-treated with 1-Methyl-3-isobutylxanthine co-treated with Indomethacin co-treated with bisphenol A] results in decreased expression of PUS7 mRNA (PMID 28628672)
- [INS protein co-treated with Dexamethasone co-treated with 1-Methyl-3-isobutylxanthine co-treated with Indomethacin co-treated with bisphenol A] results in decreased expression of RAB3B mRNA (PMID 28628672)
- [INS protein co-treated with Dexamethasone co-treated with 1-Methyl-3-isobutylxanthine co-treated with Indomethacin co-treated with bisphenol A] results in decreased expression of RAMP1 mRNA (PMID 28628672)
- [INS protein co-treated with Dexamethasone co-treated with 1-Methyl-3-isobutylxanthine co-treated with Indomethacin co-treated with bisphenol A] results in decreased expression of RASGRP4 mRNA (PMID 28628672)
- [INS protein co-treated with Dexamethasone co-treated with 1-Methyl-3-isobutylxanthine co-treated with Indomethacin co-treated with bisphenol A] results in decreased expression of RBFA mRNA (PMID 28628672)
- [INS protein co-treated with Dexamethasone co-treated with 1-Methyl-3-isobutylxanthine co-treated with Indomethacin co-treated with bisphenol A] results in decreased expression of RBM25 mRNA (PMID 28628672)
